SynGO synapse annotation of Gucy1b1
Organism: Rattus norvegicus
Type: Gene Ontology causal activity model
Rationale: Guanylyl cyclase B1/3 is a subunit of soluble Guanylyl cyclase that forms a heterodimer with an alpha subunits and is involved in signal transduction downstream of NO. The authors used immunocytochmistry and confocal microscopy in the CA1 region of the hippocampus to show colocalization of Guanylyl cyclase B1/3 with the presynaptic marker synpatophysin. 21/11/2017 Pim Fig.3: Authors note: "Although the limited resolution of light microscopy prevents definite conclusions, these data are consistent with the hypothesis that sGC concentrates in axon terminals, whereas NOS-I concentrates in postsynaptic densities." Fig.6: " Quantitative EM of randomly selected asymmetric synapses in the stratum radiatum confirmed that gold particles coding for NOS-I were predominantly postsynaptic, concentrating just cytoplasmic to the postsynaptic membrane, whereas particles coding for sGCβ were predominantly presynaptic, concentrating ~15-25 nm cytoplasmic to the presynaptic membrane (Fig. 6 C).". Experimental description: Mixed species are used: "All procedures related to the care and treatment of animals were in accordance with institutional and National Institutes of Health guidelines. Ten male Sprague Dawley rats (200-350 gm; Charles River, Raleigh, NC) and eight male mice.."

Annotated activities:
1. activity of Gucy1b1 [PMID 12388603]
   occurs in: presynaptic active zone cytoplasmic component (part of glutamatergic synapse (part of hippocampal formation)) [PMID 12388603]

Gene products: Gucy1b1